CUL4B-DDB1-TLE1 complex
Homo sapiens, CORUM

Functions: proteasomal protein catabolic process
Cell line: HEK293 cells
Purification: coimmunoprecipitation
Reference: PMID 17041588

Subunits (3):
- TLE1 (TLE family member 1, transcriptional corepressor): Transducin-like enhancer protein 1
- DDB1 (damage specific DNA binding protein 1): DNA damage-binding protein 1
- CUL4A (cullin 4A): Cullin-4A
